uracil degradation II (reductive)

Organism: Homo sapiens
Source: HumanCyc (Pathway Commons 12) PWY-3982

General Background Pyrimidines can be catabolized through two different pathways. This pathway and pwy-6430 thymine degradation) in which pyrimidines are reduced to β-amino acids, carbon-dioxide co2 and ammonia ammonia. About This Pathway The reductive pathway of uracil is essentially the same in bacteria and mammalian tissues (PMID 12981074, 13428755). The product of the pathway, b-alanine β-alanine, is a central component of pantothenate (r)-pantothenate and gamma-butyrobetaine γ-butyrobetaine biosynthesis, and in mammals also functions as a neurotransmitter (PMID 6117607) and as a precursor for the biosynthesis of carnosine carnosine and cpd-401 anserine (PMID 3108250). it is generally thought that the pyrimidine degradation pathway is the main route for the synthesis of b-alanine β-alanine in mammals (PMID 14705962). The pathway proceeds in three sequential enzymatic steps. The first enzyme is hs06975-monomer dihydropyrimidine dehydrogenase (EC 1.3.1.2), which catalyzes the reversible reduction of both uracil uracil and thymine thymine to di-h-uracil 5,6-dihydrouracil and dihydro-thymine 5,6-dihydrothymine, respectively. The second enzyme, hs07460-monomer dihydropyrimidinase (EC 3.5.2.2) performs reversible hydrolytic ring-opening of di-h-uracil 5,6-dihydrouracil and dihydro-thymine 5,6-dihydrothymine to 3-ureido-propionate 3-ureidopropionate and 3-ureido-isobutyrate 3-ureido-isobutyrate, respectively. Finally, hs01953-monomer β-ureidopropionase (EC 3.5.1.6) catalyzes the irreversible hydrolysis of 3-ureido-propionate 3-ureidopropionate and 3-ureido-isobutyrate 3-ureido-isobutyrate to b-alanine β-alanine and 3-amino-isobutyrate 3-amino-isobutyrate, respectively, in a reaction that produces ammonium and carbon dioxide. This pathway has special importance in humans, since it is responsible for the degradation of cpd0-1327 5-fluorouracil, an important anticancer drug. Patients with defects in the enzymes of this pathway show adverse response to treatment with this drug, including death (PMID 993199).
Evidence (PubMed): 13428756

Steps in order:

(1) uracil + NADPH + H+ → 5,6-dihydrouracil + NADP+
Reaction: NADPH + uracil + H+ => NADP+ + 5,6-dihydrouracil
Compartment: cytosol
Catalysed by: DPD (DPYD) [cytoplasm] (EC 1.3.1.2)
Evidence (PubMed): 14705962
Leads to: step 2

(2) 5,6-dihydrouracil + H2O → 3-ureidopropionate + H+
Reaction: H2O + 5,6-dihydrouracil => 3-ureidopropionate + H+
Compartment: cytosol
Catalysed by: CRMP-3 (DPYSL4) | CRMP-4 (DPYSL3) | CRMP-1 (CRMP1) | DHP (DPYS) | CRAM (DPYSL5) | CRMP-2 (DPYSL2) (EC 3.5.2.2)
Evidence (PubMed): 9718352
Leads to: step 3

(3) 3-ureidopropionate + H2O + H+ → ammonia + CO2 + beta-alanine
Reaction: 3-ureidopropionate + H+ + H2O => ammonia + CO2 + beta-alanine
Compartment: cytosol
Catalysed by: BUP-1 (UPB1) (EC 3.5.1.6)
Evidence (PubMed): 11508704

Participating genes (8): CRMP1, DPYD, DPYS, DPYSL2, DPYSL3, DPYSL4, DPYSL5, UPB1